Protein: nse1
Species: Schizosaccharomyces pombe
Database: Gene Ontology annotations (PomBase)
Regulator gene: SPCC550.05, Smc5-6 complex ubiquitin-protein ligase E3 subunit Nse1

Targets (2):
- nse4 (SPBC20F10.04c), non-structural maintenance of chromosome element 4: target of ubiquitin protein ligase activity, direct assay, PMID 35011726
- nse3 (SPCC645.04), Smc5-6 complex non-SMC MAGE family subunit Nse3: target of ubiquitin protein ligase activity, direct assay, PMID 35011726
